Coenzyme A biosynthesis in Saccharolobus islandicus (strain Y.G.57.14 / Yellowstone #1) (Sulfolobus islandicus)

Class: Cofactor biosynthesis

Member: GTP-dependent dephospho-CoA kinase, gene YG5714_1804, UniProt C3N767, EC 2.7.1.237
  3'-dephospho-CoA + GTP = GDP + CoA + H(+) [RHEA:61156]
  Evidence for the pathway: by sequence model
Member: 3-methyl-2-oxobutanoate hydroxymethyltransferase, gene panB (YG5714_0195), UniProt C3N926, EC 2.1.2.11
  (6R)-5,10-methylene-5,6,7,8-tetrahydrofolate + 3-methyl-2-oxobutanoate + H2O = 2-dehydropantoate + (6S)-5,6,7,8-tetrahydrofolate [RHEA:11824]
  Cofactors: Mg(2+)
  Location: Cytoplasm
  Evidence for the pathway: by sequence model
